A KEGG ortholog group

[Reactions catalysed]
* 1,3-beta-D-Glucan + H2O <=> D-Glucose + 1,3-beta-D-Glucan (R00308)

[Pathways]
* Starch and sucrose metabolism (map00500)
* Metabolic pathways (map01100)

[Functional classification]
* KEGG Orthology (KO) > Brite Hierarchies > Protein families: signaling and cellular processes > Glycosylphosphatidylinositol (GPI)-anchored proteins
* Enzymes > 3. Hydrolases > 3.2  Glycosylases > 3.2.1  Glycosidases, i.e. enzymes that hydrolyse O- and S-glycosyl compounds > 3.2.1.39  glucan endo-1,3-beta-D-glucosidase
* Glycosylphosphatidylinositol (GPI)-anchored proteins > Enzymes

Name of this ortholog: glucan endo-1,3-beta-glucosidase 4
KEGG ortholog K19892
Symbol: GN4
EC: 3.2.1.39

[Genes in model organisms]
* Arabidopsis thaliana (thale cress): AT3G13560
* Oryza sativa japonica (Japanese rice): 4332950, 4343706

[Cross-references]
* GO: 0042973
* CAZy: CBM43 GH17

[References]
* Borner GH et al. Identification of glycosylphosphatidylinositol-anchored proteins in Arabidopsis. A proteomic and genomic analysis. Plant Physiol 132:568-77 (2003) doi:10.1104/pp.103.021170
